EC 2.4.1.4: amylosucrase (BRENDA) (part 5 of 6)
Reaction: sucrose + [(1->4)-alpha-D-glucosyl]n = D-fructose + [(1->4)-alpha-D-glucosyl]n+1

Protein in Cellulomonas carbonis: A0A0A0BUC7 [Tian 2018, Seo 2020, Wang 2017]
Substrates and products in Cellulomonas carbonis: n sucrose -> [(1->4)-alpha-D-glucosyl]n + n fructose (84% polymerization products, additionally ASase catalyzes reactions with 10.2% isomerization products and 5.8% hydrolysis products) [Tian 2018]; sucrose + hydroquinone -> D-fructose + hydroquinone alpha-glucopyranoside [Seo 2020]; sucrose -> alpha-glucan + turanose + trehalulose (transglucosylation activity is significantly higher than the hydrolytic activity. The main product generated from sucrose is structurally determined to be alpha-(1,4)-glucan. A small amount of glucose is produced by hydrolysis, and sucrose isomers including turanose and trehalulose are generated as minor products. The ratio of hydrolytic, polymerization, and isomerization reactions is calculated to be 5.8:84.0:10.2. The enzyme favors production of long-chain insoluble alpha-glucan at lower temperature) [Wang 2017]
Specific activity in Cellulomonas carbonis: 1100 µmol/min/mg (pH 5.0, 40°C, sucrose hydrolysis) [Wang 2017]; 4200 µmol/min/mg (pH 7.0, 40°C, transglucosylation reaction) [Wang 2017]
Subunits in Cellulomonas carbonis: monomer [Tian 2018, Seo 2020]; monomer (1 * 70000, SDS-PAGE) [Wang 2017]
Molecular weight in Cellulomonas carbonis: 71934 Da (calculated from sequence) [Wang 2017]
pH optimum in Cellulomonas carbonis: 7 [Tian 2018, Seo 2020]; 7 (transglucosylation activity) [Wang 2017]
Temperature optimum in Cellulomonas carbonis: 40 °C [Tian 2018, Seo 2020]; 40 °C (transglucosylation activity) [Wang 2017]; 45 °C (hydrolytic activity) [Wang 2017]
pI in Cellulomonas carbonis: 5.39 (calculated from sequence) [Wang 2017]
Thermal stability in Cellulomonas carbonis: 40 °C (half-life: 16620 min) [Tian 2018]; 45 °C (half-life: 44 min) [Tian 2018]; 47.8 °C (Tm-value) [Tian 2018, Seo 2020]; 40 °C (retains more than 90% of its initial activity after incubation for 58 h) [Wang 2017]; 45 °C (loses more than 50% of its initial activity after incubation for 1 h) [Wang 2017]; 50 °C (loses more than 50% of its initial activity after incubation for 5 min) [Wang 2017]
Cloning in Cellulomonas carbonis: overexpressed in Escherchia coli [Wang 2017]
Purification in Cellulomonas carbonis: nickel affinity chromatography [Wang 2017]
Application in Cellulomonas carbonis: biotechnology (amylosucrase has great potential in the biotechnology and food industries, due to its multifunctional enzyme activities. It can synthesize alpha-1,4-glucans, like amylose, from sucrose as a sole substrate. It can also utilize various other molecules as acceptors. In addition, amylosucrase produces sucrose isomers such as turanose and trehalulose. It also efficiently synthesizes modified starch with increased ratios of slow digestive starch and resistant starch, and glucosylated functional compounds with increased water solubility and stability. It produces turnaose more efficiently than other carbohydrate-active enzymes. Amylose synthesized by amylosucrase forms microparticles and these can be utilized as biocompatible materials with various bio-applications, including drug delivery, chromatography, and bioanalytical sciences) [Seo 2020]; drug development (amylosucrase has great potential in the biotechnology and food industries, due to its multifunctional enzyme activities. It can synthesize alpha-1,4-glucans, like amylose, from sucrose as a sole substrate. It can also utilize various other molecules as acceptors. In addition, amylosucrase produces sucrose isomers such as turanose and trehalulose. It also efficiently synthesizes modified starch with increased ratios of slow digestive starch and resistant starch, and glucosylated functional compounds with increased water solubility and stability. It produces turnaose more efficiently than other carbohydrate-active enzymes. Amylose synthesized by amylosucrase forms microparticles and these can be utilized as biocompatible materials with various bio-applications, including drug delivery, chromatography, and bioanalytical sciences) [Seo 2020]; food industry (amylosucrase has great potential in the biotechnology and food industries, due to its multifunctional enzyme activities. It can synthesize alpha-1,4-glucans, like amylose, from sucrose as a sole substrate. It can also utilize various other molecules as acceptors. In addition, amylosucrase produces sucrose isomers such as turanose and trehalulose. It also efficiently synthesizes modified starch with increased ratios of slow digestive starch and resistant starch, and glucosylated functional compounds with increased water solubility and stability. It produces turnaose more efficiently than other carbohydrate-active enzymes. Amylose synthesized by amylosucrase forms microparticles and these can be utilized as biocompatible materials with various bio-applications, including drug delivery, chromatography, and bioanalytical sciences) [Seo 2020]
Application in Cellulomonas carbonis: synthesis (amylosucrase has great potential in the biotechnology and food industries, due to its multifunctional enzyme activities. It can synthesize alpha-1,4-glucans, like amylose, from sucrose as a sole substrate. It can also utilize various other molecules as acceptors. In addition, amylosucrase produces sucrose isomers such as turanose and trehalulose. It also efficiently synthesizes modified starch with increased ratios of slow digestive starch and resistant starch, and glucosylated functional compounds with increased water solubility and stability. It produces turnaose more efficiently than other carbohydrate-active enzymes. Amylose synthesized by amylosucrase forms microparticles and these can be utilized as biocompatible materials with various bio-applications, including drug delivery, chromatography, and bioanalytical sciences) [Seo 2020]
Names used in Cellulomonas carbonis: ASASE [Tian 2018]; CcAS [Seo 2020]

Protein in Deinococcus geothermalis DSM 11300: Dgeo_0572 (Q1J0W0) (gene dgas) [Cho 2011]; Dgeo_0572 (Q1J0W0) [Tian 2018, Letona 2017, Rha 2019a, Rha 2019b, Chin 2020, Seo 2020, Lee 2018, Jang 2018]
Natural substrates and products in Deinococcus geothermalis DSM 11300: sucrose + [(1->4)-alpha-D-glucosyl]n -> D-fructose + [(1->4)-alpha-D-glucosyl]n+1 [Cho 2011]
Substrates and products in Deinococcus geothermalis DSM 11300: NMR product analysis, overview [Cho 2011]; sucrose + (+)-catechin -> D-fructose + (+)-catechin-3'-O-alpha-D-glucopyranoside [Cho 2011, Seo 2020]; sucrose + maltose -> D-fructose + maltotriose (the enzyme also produces (+)-catechin maltooligosaccharides) [Cho 2011]; sucrose + [(1->4)-alpha-D-glucosyl]n -> D-fructose + [(1->4)-alpha-D-glucosyl]n+1 (a phenolic aglycone compound can also act an acceptor molecule of ASase transglycosylation activity) [Cho 2011]; n sucrose -> [(1->4)-alpha-D-glucosyl]n + n fructose (45% polymerization products, additionally ASase catalyzes reactions with 8% isomerization products and 71% hydrolysis products) [Tian 2018]; sucrose + isoquercetin -> D-fructose + isoquercitrin-glucoside (isoquercitrin i.e. quercetin-3-O-beta-D-glucoside) [Rha 2019a]; sucrose + isoquercitrin-diglucoside -> D-fructose + isoquercitrin-triglucoside (isoquercitrin i.e. quercetin-3-O-beta-D-glucoside) [Rha 2019a]; sucrose + isoquercitrin-glucoside -> D-fructose + isoquercitrin-diglucoside (isoquercitrin i.e. quercetin-3-O-beta-D-glucoside) [Rha 2019a]; sucrose + quercetin -> D-fructose + isoquercitrin (isoquercitrin i.e. quercetin-3-O-beta-D-glucoside) [Rha 2019a]; sucrose + 4'-hydroxyflavanone -> D-fructose + ? (3-OH and 7-OH positions of the mono-hydroxyflavones and -hydroxyflavanones are resistant to transglycosylation by Deinococcus geothermalis amylosucrase, whereas the 6-OH and 4'-OH positions of the mono-hydroxyflavones and mono-hydroxyflavanones exhibit relatively strong transglycosylation reactivities with the glucose donors released from sucrose by amylosucrase from Deinococcus geothermalis. The 6-OH position is considerably more reactive (54fold higher kcat) than the 4'-OH position in both hydroxyflavones and hydroxyflavanones. Further, the transglycosylation reactions with di- and tri-hydroxyflavones and hydroxyflavanones are also investigated and observed to exhibit similar results to those observed for the mono-hydroxyflavones and mono-hydroxyflavanones molecules) [Rha 2019b]; sucrose + 6-hydroxyflavanone -> D-fructose + ? (3-OH and 7-OH positions of the mono-hydroxyflavones and -hydroxyflavanones are resistant to transglycosylation by Deinococcus geothermalis amylosucrase, whereas the 6-OH and 4'-OH positions of the mono-hydroxyflavones and -hydroxyflavanones exhibit relatively strong transglycosylation reactivities with the glucose donors released from sucrose by amylosucrase from Deinococcus geothermalis. The 6-OH position is considerably more reactive (54fold higher kcat) than the 4'-OH position in both hydroxyflavones and hydroxyflavanones. Further, the transglycosylation reactions with di- and tri-hydroxyflavones and hydroxyflavanones are also investigated and observed to exhibit similar results to those observed for the mono-hydroxyflavones and mono-hydroxyflavanones molecules) [Rha 2019b]
Substrates and products in Deinococcus geothermalis DSM 11300: luteolin transglucosylation activity in Corynebacterium glutamicum amylosucrase (cDGAS) is 10% higher than that in the Corynebacterium glutamicum enzyme expressed in Escherichia coli (eDGAS) [Chin 2020]; sucrose + (+)-catechin-3'-O-alpha-D-glucopyranoside -> D-fructose + (+)-catechin-3'-O-alpha-D-maltoside [Seo 2020]; sucrose + alpha-D-glucopyranosyl-(1->4)-salicin -> D-fructose + alpha-D-glucopyranosyl-(1->4)-alpha-D-glucopyranosyl-(1->4)-salicin [Seo 2020]; sucrose + arbutin -> D-fructose + 4-hydroxyphenyl beta-maltoside [Seo 2020]; sucrose + baicalein -> D-fructose + baicalein 6-O-alpha-D-glucopyranoside [Seo 2020]; sucrose + catechol -> D-fructose + catechol glucoside [Lee 2018]; sucrose + hydroquinone -> D-fructose + hydroquinone alpha-glucoside [Lee 2018]; sucrose + resorcinol -> D-fructose + resorcinol glucoside [Lee 2018]; sucrose + 6,7-dihydroxyflavone -> D-fructose + ? (56% conversion) [Jang 2018]; sucrose + apigenin -> D-fructose + ? (19.6% conversion) [Jang 2018]; sucrose + baicalein -> D-fructose + ? (59% conversion) [Jang 2018]; sucrose + homoorientin -> D-fructose + ? (57.0% conversion) [Jang 2018]; sucrose + isorhoifolin -> D-fructose + isorhoifolin-4'-O-alpha-D-glucopyranoside (1.8% conversion) [Jang 2018]

Protein in Xanthomonas campestris pv. campestris: A0A0H2X5U3 [Zhu 2019]
Substrates and products in Xanthomonas campestris pv. campestris: sucrose + hydroquinone -> D-fructose + alpha-arbutin [Zhu 2019]
Metals and ions in Xanthomonas campestris pv. campestris: Fe2+ (1.0 mM, 40% activation) [Zhu 2019]; K+ (1.0 mM, 10% activation) [Zhu 2019]
Inhibitors (-) in Xanthomonas campestris pv. campestris: Ba2+ (1.0 mM, 12% inhibition) [Zhu 2019]; Cu2+ (1.0 mM, complete inhibition) [Zhu 2019]; Mn2+ (1.0 mM, 50% inhibition) [Zhu 2019]; Ni2+ (1.0 mM, 30% inhibition) [Zhu 2019]
KM in Xanthomonas campestris pv. campestris: 9.58 mM for hydroquinone (pH 7.0, 30°C) [Zhu 2019]
kcat in Xanthomonas campestris pv. campestris: 23.9 s-1 for hydroquinone (pH 7.0, 30°C) [Zhu 2019]
kcat/KM in Xanthomonas campestris pv. campestris: 2.5 mM-1 s-1 for hydroquinone (pH 7.0, 30°C) [Zhu 2019]
pH optimum in Xanthomonas campestris pv. campestris: 7.5 [Zhu 2019]
pH range in Xanthomonas campestris pv. campestris: 5-8.5 (pH 5.0: 65% of maximal activity, pH 8.0: 45% of maximal activity) [Zhu 2019]
Temperature optimum in Xanthomonas campestris pv. campestris: 35 °C [Zhu 2019]
Temperature range in Xanthomonas campestris pv. campestris: 20-40 °C (20°C: about 60% of maximal activity, 40°C: about 70% of maximal activity) [Zhu 2019]
Thermal stability in Xanthomonas campestris pv. campestris: 30 °C (high stability, maintaining 83% activity after 2 h) [Zhu 2019]; 50 °C (complete loss of catalytic activity after 30 min) [Zhu 2019]
Cloning in Xanthomonas campestris pv. campestris: expression in Escherichia coli [Zhu 2019]
Application in Xanthomonas campestris pv. campestris: biotechnology (arbutin as a safe hydroquinone derivative is one of most important skin-whitening ingredients including beta-arbutin and alpha-arbutin. The batch-feeding whole-cell biocatalysis by Amy-1 is a promising technology for alpha-arbutin production with enhanced yield and molar conversion rate) [Zhu 2019]; synthesis (the batch-feeding whole-cell biocatalysis by Amy-1 is a promising technology for alpha-arbutin production with enhanced yield and molar conversion rate) [Zhu 2019]
Names used in Xanthomonas campestris pv. campestris: Amy-1 [Zhu 2019]

Protein in Methylotuvimicrobium alcaliphilum: ams (G4T024) (gene ams) [But 2015]; ams (G4T024) [Tian 2018, Seo 2020]
Natural substrates and products in Methylotuvimicrobium alcaliphilum: sucrose + [(1->4)-alpha-D-glucosyl]n -> D-fructose + [(1->4)-alpha-D-glucosyl]n+1 [But 2015]
Substrates and products in Methylotuvimicrobium alcaliphilum: n sucrose -> [(1->4)-alpha-D-glucosyl]n + n fructose (additionally to polymerization, ASase catalyzes isomerization and hydrolysis reactions) [Tian 2018]
KM in Methylotuvimicrobium alcaliphilum: classical Michaelis-Menten kinetics in the reactions of sucrose hydrolysis and transglycosylation [But 2015]
Subunits in Methylotuvimicrobium alcaliphilum: x * 32700, SDS-PAGE [But 2015]; monomer [Tian 2018, Seo 2020]
Molecular weight in Methylotuvimicrobium alcaliphilum: 32700 Da (x * 32700, SDS-PAGE) [But 2015]
pH optimum in Methylotuvimicrobium alcaliphilum: 7 (assay at) [But 2015]; 8 [Tian 2018, Seo 2020]
Temperature optimum in Methylotuvimicrobium alcaliphilum: 30 °C (assay at) [But 2015]; 30 °C [Tian 2018, Seo 2020]
Cloning in Methylotuvimicrobium alcaliphilum: gene ams, DNA and amino acid sequence determination and analysis, phylogenetic analysis, recombinant expression of the His6-tagged in Escherichia coli strain Rosettta (DE3) [But 2015]
Application in Methylotuvimicrobium alcaliphilum: biotechnology (amylosucrase has great potential in the biotechnology and food industries, due to its multifunctional enzyme activities. It can synthesize alpha-1,4-glucans, like amylose, from sucrose as a sole substrate. It can also utilize various other molecules as acceptors. In addition, amylosucrase produces sucrose isomers such as turanose and trehalulose. It also efficiently synthesizes modified starch with increased ratios of slow digestive starch and resistant starch, and glucosylated functional compounds with increased water solubility and stability. It produces turnaose more efficiently than other carbohydrate-active enzymes. Amylose synthesized by amylosucrase forms microparticles and these can be utilized as biocompatible materials with various bio-applications, including drug delivery, chromatography, and bioanalytical sciences) [Seo 2020]; drug development (amylosucrase has great potential in the biotechnology and food industries, due to its multifunctional enzyme activities. It can synthesize alpha-1,4-glucans, like amylose, from sucrose as a sole substrate. It can also utilize various other molecules as acceptors. In addition, amylosucrase produces sucrose isomers such as turanose and trehalulose. It also efficiently synthesizes modified starch with increased ratios of slow digestive starch and resistant starch, and glucosylated functional compounds with increased water solubility and stability. It produces turnaose more efficiently than other carbohydrate-active enzymes. Amylose synthesized by amylosucrase forms microparticles and these can be utilized as biocompatible materials with various bio-applications, including drug delivery, chromatography, and bioanalytical sciences) [Seo 2020]; food industry (amylosucrase has great potential in the biotechnology and food industries, due to its multifunctional enzyme activities. It can synthesize alpha-1,4-glucans, like amylose, from sucrose as a sole substrate. It can also utilize various other molecules as acceptors. In addition, amylosucrase produces sucrose isomers such as turanose and trehalulose. It also efficiently synthesizes modified starch with increased ratios of slow digestive starch and resistant starch, and glucosylated functional compounds with increased water solubility and stability. It produces turnaose more efficiently than other carbohydrate-active enzymes. Amylose synthesized by amylosucrase forms microparticles and these can be utilized as biocompatible materials with various bio-applications, including drug delivery, chromatography, and bioanalytical sciences) [Seo 2020]
Application in Methylotuvimicrobium alcaliphilum: synthesis (amylosucrase has great potential in the biotechnology and food industries, due to its multifunctional enzyme activities. It can synthesize alpha-1,4-glucans, like amylose, from sucrose as a sole substrate. It can also utilize various other molecules as acceptors. In addition, amylosucrase produces sucrose isomers such as turanose and trehalulose. It also efficiently synthesizes modified starch with increased ratios of slow digestive starch and resistant starch, and glucosylated functional compounds with increased water solubility and stability. It produces turnaose more efficiently than other carbohydrate-active enzymes. Amylose synthesized by amylosucrase forms microparticles and these can be utilized as biocompatible materials with various bio-applications, including drug delivery, chromatography, and bioanalytical sciences) [Seo 2020]
Names used in Methylotuvimicrobium alcaliphilum: AMS [But 2015]; ASASE [Tian 2018]; MaAS [Seo 2020]

Protein in Calidithermus timidus: i.e. Calidithermus timidus [Tian 2019]
Substrates and products in Calidithermus timidus: sucrose -> D-fructose + alpha-1,4-glucan (alpha-1,4-glucan is the predominant product at pH 6.0-8.0 and 30-60°C) [Tian 2019]
Subunits in Calidithermus timidus: homotetramer (4 * 66000, SDS-PAGE) [Tian 2019]
Molecular weight in Calidithermus timidus: 65220 Da (calculated from sequence) [Tian 2019]; 264950 Da (gel filtration) [Tian 2019]
pH optimum in Calidithermus timidus: 7 (total enzyme activity, polymerization activity and hydrolysis activity) [Tian 2019]
pH range in Calidithermus timidus: 5-7.5 (pH 5.0: about 50% of maximal activity, pH 7.5: about 60% of maximal activity) [Tian 2019]; 6-7.5 (pH 6.0: about 55% of maximal activity, pH 7.5: about 45% of maximal activity, polymerization activity) [Tian 2019]; 6-7.5 (pH 6.0: about 60% of maximal activity, pH 7.5: about 50% of maximal activity, total activity) [Tian 2019]
Temperature optimum in Calidithermus timidus: 50 °C (polymerization activity) [Tian 2019]; 55 °C (total enzyme activity and hydrolysis activity) [Tian 2019]
Temperature range in Calidithermus timidus: 30-65 °C (over 60% relative activity between 30°C and 65°C) [Tian 2019]; 40-60 °C (more than 80% relative activity between 40°C and 60°C) [Tian 2019]
Thermal stability in Calidithermus timidus: 60 °C (half-life: 2773 min) [Tian 2019]; 65 °C (half-life: 1429 min) [Tian 2019]; 70 °C (half-life: 1.09 h) [Tian 2019]; 74.47 °C (melting temperature) [Tian 2019]
Storage in Calidithermus timidus: 4°C, stable in solution for over 1 month [Tian 2019]
Cloning in Calidithermus timidus: expression in Escherichia coli BL21(DE3) [Tian 2019]
Names used in Calidithermus timidus: ASASE [Tian 2019]

Protein in Synechococcus sp.: B1XIU7 (gene amsA) [Perez-Cenci 2014]; Q77851 [Tian 2018]
Natural substrates and products in Synechococcus sp.: the enzyme AMS exhibits multiple catalytic activities. Primarily, it can hydrolyze sucrose to glucose and fructose or transfer glucose from sucrose hydrolysis to another glucose or acceptormolecule. As a side reaction, it is also able to catalyze the isomerization of sucrose to turanose or trehalulose [Perez-Cenci 2014]; sucrose + [(1->4)-alpha-D-glucosyl]n -> D-fructose + [(1->4)-alpha-D-glucosyl]n+1 [Perez-Cenci 2014]
Substrates and products in Synechococcus sp.: n sucrose -> [(1->4)-alpha-D-glucosyl]n + n fructose (additionally to polymerization, ASase catalyzes isomerization and hydrolysis reactions) [Tian 2018]
Function in Synechococcus sp.: evolution (the enzyme belongs to the aglycoside-hydrolase family 13. Genes spsA,sppA, frkA and amsA are grouped in a transcriptional unit that is named Suc cluster) [Perez-Cenci 2014]
Expression in Synechococcus sp.: up-regulated (genes spsA,sppA, frkA and amsA are grouped the Suc cluster, whose expression is increased in response to a salt treatment) [Perez-Cenci 2014]
pH optimum in Synechococcus sp.: 7.5 (assay at) [Perez-Cenci 2014]; 6.5-7 [Tian 2018]
Temperature optimum in Synechococcus sp.: 30 °C (assay at) [Perez-Cenci 2014]; 30 °C [Tian 2018]
Cloning in Synechococcus sp.: gene amsA, DNA and amino acid sequence determination and analysis, sequence comparisons and phylogenetic analysis, recombinant expression of His6-tagged enzyme in Escherichia coli strain BL21(DE3)pLyS [Perez-Cenci 2014]
Purification in Synechococcus sp.: recombinant His6-tagged enzyme from Escherichia coli strain BL21(DE3)pLyS by cobalt affinity chromatography [Perez-Cenci 2014]
Names used in Synechococcus sp.: AMS [Perez-Cenci 2014]; ASASE [Tian 2018]

Protein in Alteromonas macleodii: B6F2H1 [Tian 2018, Seo 2020]
Substrates and products in Alteromonas macleodii: n sucrose -> [(1->4)-alpha-D-glucosyl]n + n fructose (additionally to polymerization, ASase catalyzes isomerization and hydrolysis reactions) [Tian 2018]; sucrose + piceid -> D-fructose + glucosyl-alpha-(1->4)-piceid [Seo 2020]
pH optimum in Alteromonas macleodii: 8 [Tian 2018, Seo 2020]
Temperature optimum in Alteromonas macleodii: 45 °C [Tian 2018, Seo 2020]
Thermal stability in Alteromonas macleodii: 40 °C (half-life: 708 min) [Tian 2018]; 45 °C (half-life: 30 min) [Tian 2018]; 48.1 °C (Tm-value) [Tian 2018, Seo 2020]
Cloning in Alteromonas macleodii: expression in Escherichia coli [Seo 2020]
Application in Alteromonas macleodii: biotechnology (amylosucrase has great potential in the biotechnology and food industries, due to its multifunctional enzyme activities. It can synthesize alpha-1,4-glucans, like amylose, from sucrose as a sole substrate. It can also utilize various other molecules as acceptors. In addition, amylosucrase produces sucrose isomers such as turanose and trehalulose. It also efficiently synthesizes modified starch with increased ratios of slow digestive starch and resistant starch, and glucosylated functional compounds with increased water solubility and stability. It produces turnaose more efficiently than other carbohydrate-active enzymes. Amylose synthesized by amylosucrase forms microparticles and these can be utilized as biocompatible materials with various bio-applications, including drug delivery, chromatography, and bioanalytical sciences) [Seo 2020]; drug development (amylosucrase has great potential in the biotechnology and food industries, due to its multifunctional enzyme activities. It can synthesize alpha-1,4-glucans, like amylose, from sucrose as a sole substrate. It can also utilize various other molecules as acceptors. In addition, amylosucrase produces sucrose isomers such as turanose and trehalulose. It also efficiently synthesizes modified starch with increased ratios of slow digestive starch and resistant starch, and glucosylated functional compounds with increased water solubility and stability. It produces turnaose more efficiently than other carbohydrate-active enzymes. Amylose synthesized by amylosucrase forms microparticles and these can be utilized as biocompatible materials with various bio-applications, including drug delivery, chromatography, and bioanalytical sciences) [Seo 2020]; food industry (amylosucrase has great potential in the biotechnology and food industries, due to its multifunctional enzyme activities. It can synthesize alpha-1,4-glucans, like amylose, from sucrose as a sole substrate. It can also utilize various other molecules as acceptors. In addition, amylosucrase produces sucrose isomers such as turanose and trehalulose. It also efficiently synthesizes modified starch with increased ratios of slow digestive starch and resistant starch, and glucosylated functional compounds with increased water solubility and stability. It produces turnaose more efficiently than other carbohydrate-active enzymes. Amylose synthesized by amylosucrase forms microparticles and these can be utilized as biocompatible materials with various bio-applications, including drug delivery, chromatography, and bioanalytical sciences) [Seo 2020]
Application in Alteromonas macleodii: synthesis (amylosucrase has great potential in the biotechnology and food industries, due to its multifunctional enzyme activities. It can synthesize alpha-1,4-glucans, like amylose, from sucrose as a sole substrate. It can also utilize various other molecules as acceptors. In addition, amylosucrase produces sucrose isomers such as turanose and trehalulose. It also efficiently synthesizes modified starch with increased ratios of slow digestive starch and resistant starch, and glucosylated functional compounds with increased water solubility and stability. It produces turnaose more efficiently than other carbohydrate-active enzymes. Amylose synthesized by amylosucrase forms microparticles and these can be utilized as biocompatible materials with various bio-applications, including drug delivery, chromatography, and bioanalytical sciences) [Seo 2020]
Names used in Alteromonas macleodii: ASASE [Tian 2018]; AmAS [Seo 2020]

Protein in Truepera radiovictrix: Trad_1031 (D7CVD0) [Zhu 2018]
Substrates and products in Truepera radiovictrix: sucrose -> alpha-(1,4) glucan (when the conversion of 100 mM sucrose is catalyzed at 35°C, 45°C, and 55°C for 24 h, the enzyme produces alpha-(1,4) glucans with average degrees of polymerisation of 59, 45, and 37, respectively) [Zhu 2018]
Subunits in Truepera radiovictrix: dimer [Zhu 2018]
pH optimum in Truepera radiovictrix: 5.5 (hydrolysis activity) [Zhu 2018]; 7.5 (total and transglucosylation activities) [Zhu 2018]
Temperature optimum in Truepera radiovictrix: 45 °C (total and transglucosylation activity) [Zhu 2018]; 50 °C (hydrolysis activity) [Zhu 2018]
Thermal stability in Truepera radiovictrix: 55 °C (displays more than 90% of its original activity after incubation at 55°C for 5 h) [Zhu 2018]; 60 °C (retains 73% of its original activity after incubation for 3 h) [Zhu 2018]; 65 °C (the enzyme keeps half of its original activity after incubation for 1.22 h) [Zhu 2018]; 69.92 °C (melting temperature) [Zhu 2018]
Cloning in Truepera radiovictrix: expression in Escherichia coli BL21(DE3) [Zhu 2018]

Protein in Neisseria polysaccharea ATCC 43768: studied in [Wang 2011]; ams (Q9ZEU2) [Overwin 2015, Seo 2020]
Natural substrates and products in Neisseria polysaccharea ATCC 43768: sucrose + phloretin -> D-fructose + phloretin glucoside A1 + phloretin glucoside A2 + phloretin glucoside A3 (the enzyme is a non-Leloir glycosyltransferase that catalyzes the stereospecific glucosylation of phloretin at the 4'-position. Phloretin and its glucosylation derivatives are cytotoic, overview; product: three major phloretin-dependent sugar-positive products are observed containing one to three Glc residues (Phlo-A1, -A2, -A3), identification by TLC and NMR spectrometry. In all three metabolites the first Glc, GlcA, is linked to the aglycone at C4') [Overwin 2015]
Substrates and products in Neisseria polysaccharea ATCC 43768: sucrose + phloretin -> D-fructose + phloretin glucoside 1 + phloretin glucoside 2 + phloretin glucoside 3 (the enzyme catalyzes the stereospecific glucosylation of phloretin at the 4'-position) [Overwin 2015]; sucrose + (+)-taxifolin -> D-fructose + (+)-taxifolin-4'-O-alpha-D-glucopyranoside [Seo 2020]; sucrose + (-)-epicatechin -> D-fructose + (-)-epicatechin-3'-O-alpha-D-glucopyranoside [Seo 2020]; sucrose + (-)-epicatechin-3'-O-alpha-D-glucopyranoside -> D-fructose + (-)-epicatechin-3'-O-alpha-D-maltoside [Seo 2020]; sucrose + aesculin 4-alpha-glucoside -> D-fructose + aesculin 4-alpha-maltoside [Seo 2020]; sucrose + epicatechin-3'-O-alpha-D-maltoside -> D-fructose + (-)-epicatechin-3'-O-alpha-D-maltotrioside [Seo 2020]

References:
[Wang 2011] Wang, R.; Kim, J.H.; Kim, B.S.; Park, C.S.; Yoo, S.H. Preparation and characterization of non-covalently immobilized amylosucrase using a pH-dependent autoprecipitating carrier (2011), Biores. Technol., 102, 6370-6374.
[Cho 2011] Cho, H.K.; Kim, H.H.; Seo, D.H.; Jung, J.H.; Park, J.H.; Baek, N.I.; Kim, M.J.; Yoo, S.H.; Cha, J.; Kim, Y.R.; Park, C.S. Biosynthesis of (+)-catechin glycosides using recombinant amylosucrase from Deinococcus geothermalis DSM 11300 (2011), Enzyme Microb. Technol., 49, 246-253.
[But 2015] But, S.Y.; Khmelenina, V.N.; Reshetnikov, A.S.; Mustakhimov, I.I.; Kalyuzhnaya, M.G.; Trotsenko, Y.A. Sucrose metabolism in halotolerant methanotroph Methylomicrobium alcaliphilum 20Z (2015), Arch. Microbiol., 197, 471-480.
[Overwin 2015] Overwin, H.; Wray, V.; Hofer, B. Biotransformation of phloretin by amylosucrase yields three novel dihydrochalcone glucosides (2015), J. Biotechnol., 211, 103-106.
[Perez-Cenci 2014] Perez-Cenci, M.; Salerno, G.L. Functional characterization of Synechococcus amylosucrase and fructokinase encoding genes discovers two novel actors on the stage of cyanobacterial sucrose metabolism (2014), Plant Sci., 224, 95-102.
[Tian 2018] Tian, Y.; Xu, W.; Zhang, W.; Zhang, T.; Guang, C.; Mu, W. Amylosucrase as a transglucosylation tool From molecular features to bioengineering applications (2018), Biotechnol. Adv., 36, 1540-1552 .
[Letona 2017] Letona, C.A.M.; Park, C.S.; Kim, Y.R. Amylosucrase-mediated ?-carotene encapsulation in amylose microparticles (2017), Biotechnol. Prog., 33, 1640-1646 .
[Rha 2019a] Rha, C.S.; Choi, J.M.; Jung, Y.S.; Kim, E.R.; Ko, M.J.; Seo, D.H.; Kim, D.O.; Park, C.S. High-efficiency enzymatic production of alpha-isoquercitrin glucosides by amylosucrase from Deinococcus geothermalis (2019), Enzyme Microb. Technol., 120, 84-90 .
[Rha 2019b] Rha, C.S.; Jung, Y.S.; Seo, D.H.; Kim, D.O.; Park, C.S. Site-specific alpha-glycosylation of hydroxyflavones and hydroxyflavanones by amylosucrase from Deinococcus geothermalis (2019), Enzyme Microb. Technol., 129, 109361 .
[Chin 2020] Chin, Y.; Jang, S.; Shin, H.; Kim, T.; Kim, S.; Park, C.; Seo, D. Heterologous expression of Deinococcus geothermalis amylosucrase in Corynebacterium glutamicum for luteolin glucoside production (2020), Enzyme Microb. Technol., 135, 109505 .
[Seo 2020] Seo, D.H.; Yoo, S.H.; Choi, S.J.; Kim, Y.R.; Park, C.S. Versatile biotechnological applications of amylosucrase, a novel glucosyltransferase (2020), Food Sci. Biotechnol., 29, 1-16 .
[Zhu 2018] Zhu, X.; Tian, Y.; Xu, W.; Bai, Y.; Zhang, T.; Mu, W. Biochemical characterization of a highly thermostable amylosucrase from Truepera radiovictrix DSM 17093 (2018), Int. J. Biol. Macromol., 116, 744-752 .
[Wang 2017] Wang, Y.; Xu, W.; Bai, Y.; Zhang, T.; Jiang, B.; Mu, W. Identification of an alpha-(1,4)-glucan-synthesizing amylosucrase from Cellulomonas carboniz T26 (2017), J. Agric. Food Chem., 65, 2110-2119 .
[Tian 2019] Tian, Y.; Xu, W.; Guang, C.; Zhang, W.; Mu, W. Thermostable amylosucrase from Calidithermus timidus DSM 17022 insight into its characteristics and tetrameric conformation (2019), J. Agric. Food Chem., 67, 9868-9876 .
[Zhu 2019] Zhu, L.; Jiang, D.; Zhou, Y.; Lu, Y.; Fan, Y.; Chen, X. Batch-feeding whole-cell catalytic synthesis of alpha-arbutin by amylosucrase from Xanthomonas campestris (2019), J. Ind. Microbiol. Biotechnol., 46, 759-767 .
[Lee 2018] Lee, H.S.; Kim, T.S.; Parajuli, P.; Pandey, R.P.; Sohng, J.K. Sustainable production of dihydroxybenzene glucosides using immobilized amylosucrase from Deinococcus geothermalis (2018), J. Microbiol. Biotechnol., 28, 1447-1456 .
[Jang 2018] Jang, S.W.; Cho, C.H.; Jung, Y.S.; Rha, C.; Nam, T.G.; Kim, D.O.; Lee, Y.G.; Baek, N.I.; Park, C.S.; Lee, B.H.; Lee, S.Y.; Shin, H.S.; Seo, D.H. Enzymatic synthesis of ?-flavone glucoside via regioselective transglucosylation by amylosucrase from Deinococcus geothermalis (2018), PLoS ONE, 13, e0207466 .